Tfe3: innate immunity interactions
Curated in InnateDB. Organism: Mus musculus.

Tfe3 physically interacts with Cdh1 (physical interaction; Cdh1 dna). chromatin immunoprecipitation assays, fibroblast, PMID 15994295